SR 11237
Danio rerio, Comparative Toxicogenomics Database, MeSH C087130

Effects on cell and tissue processes:
- SR 11237 results in increased positive regulation of sequestering of triglyceride, in Adipose Tissue, White (PMID 26812627)
- UVI 3003 inhibits the reaction [SR 11237 results in increased positive regulation of sequestering of triglyceride], in Adipose Tissue, White (PMID 26812627)
